Relations of Homo sapiens KRT5 in Comparative Toxicogenomics Database, through Pathway Commons
This database curates links between chemicals and genes. Its gene-to-gene pairs are inferred by rule, often only because both genes are linked to the same chemical, so the cited papers may not show a direct effect.

KRT5 has its expression controlled by MIRLET7C [PMID 24704393]; TGFB1 [PMID 30165855].
KRT5 has its state changed by ABCB1 [PMID 23896426, 25728017]; ABCG2 [PMID 23896426, 37660740]; ALAD [PMID 16341691, 19515364, 20510440, 23896426, 30025905, 30081045]; ALDH2 [PMID 23896426, 28212632]; BACH1 [PMID 23896426, 36096218]; CA1 [PMID 23720494, 23896426]; CXCL8 [PMID 25435355, 28238931]; EGF [PMID 1502195, 23896426]; ESR1 [PMID 23896426, 31689473]; GCLC [PMID 23896426]; GCLM [PMID 23896426, 25728017]; GSTT1 [PMID 23896426, 25728017]; HECTD4 [PMID 23896426, 28212632]; HSPA1A [PMID 25435355, 31730894]; HSPA1B [PMID 16513158, 23896426]; IFNA1 [PMID 16005709, 23896426]; IFNA13 [PMID 16005709, 23896426]; IFNG [PMID 19306086, 23896426]; IL1A [PMID 1502195, 9278552, 23896426]; IL1B [PMID 1502195, 23896426]; IL6 [PMID 16513158, 20471814, 21333594, 23896426]; LEP [PMID 10965932, 23896426]; MCOLN1 [PMID 20864526, 23896426]; MIR182 [PMID 22045813, 23896426]; MIR183 [PMID 22045813, 23896426].
KRT5 has its state changed by MIR96 [PMID 22045813, 23896426]; MT1A [PMID 22995156, 23896426]; MT2A [PMID 20303360, 21328412, 22005883, 23896426]; MYL2 [PMID 23896426, 28212632]; NBDY [PMID 23720494, 23896426]; NGB [PMID 19154338, 23896426]; OGA; PPCDC [PMID 23720494, 23896426]; PSEN1 [PMID 21239495, 23896426]; SLC11A2 [PMID 12388109, 19306086, 22562489, 23896426, 25483413, 28904291]; SLC30A1 [PMID 18615482, 23896426]; SLC30A2 [PMID 17065149, 17126599, 17349999, 19494234, 19496757, 23896426]; SLC30A3 [PMID 17349999, 23896426]; SLC30A5 [PMID 17234632, 23896426]; SLC30A8 [PMID 16984975, 23896426]; SLC39A1 [PMID 11301334, 12888280, 14525987, 15322118, 17126599, 23896426 and 1 more]; SLC39A14 [PMID 23896426, 28904291]; SLC39A4 [PMID 12801924, 14709598, 15322118, 17126599, 17202136, 23896426]; SLC39A6 [PMID 12839489, 17126599, 18272141, 23896426]; SLC39A8 [PMID 18390834, 22345571, 23896426, 26102734, 34822840]; SLC47A1 [PMID 23896426, 27871888]; SLC47A2 [PMID 23896426, 27871888]; SLC4A7 [PMID 17687451, 23896426]; SLC8A1 [PMID 10329968, 23896426]; STIM1 [PMID 23896426, 24953315].
KRT5 has its state changed by TNF [PMID 7532385, 16513158, 19306086, 22345571, 23896426]; TRPC1 [PMID 23896426, 24953315]; TRPM7 [PMID 23896426, 30770447, 32080757]; TRPV5 [PMID 23896426, 23968883]; TRPV6 [PMID 21146870, 23896426, 23968883]; VDR [PMID 19515364, 20692022, 23433214, 23896426].
KRT5 is affected by 1-chloro-2,4-dinitrobenzene; 17alpha-ethynylestradiol [PMID 17351261, 17555576, 20170705]; 17beta-estradiol [PMID 23019147, 29458080, 30165855]; 2,3,7,8-tetrachlorodibenzodioxine [PMID 37788135]; 5-aza-2'-deoxycytidine [PMID 17908484]; 5-fluorouracil [PMID 15352031]; 9-cis-retinoic acid [PMID 8853895, 15982314]; Arsenic [PMID 33047385]; N-benzyloxycarbonyl-L-leucyl-L-leucyl-L-leucinal [PMID 32112875]; O-methyleugenol [PMID 32234424]; Osajin [PMID 20706672]; Pomiferin [PMID 20706672]; Resveratrol [PMID 20706672]; Zinc deficiency; acrolein [PMID 32699268]; all-trans-4-oxoretinoic acid [PMID 15982314]; all-trans-retinoic acid [PMID 15982314, 18230668]; alpha-pinene [PMID 32699268]; arotinoid acid [PMID 8853895]; arsenite(3-) [PMID 22011395, 24704393]; beauvericin [PMID 32407736]; benzo[a]pyrene [PMID 25435355, 27901495, 30157460]; benzo[e]pyrene [PMID 30157460]; bexarotene [PMID 8853895]; bis(2-chloroethyl) sulfide [PMID 14644625, 18342354, 19845377].
KRT5 is affected by bisphenol A [PMID 20170705, 26363213, 30387366, 32145629]; butan-1-ol [PMID 29432896]; butane-2,3-dione [PMID 32112875]; cadmium atom [PMID 20049202, 29741670]; cadmium dichloride [PMID 26220685]; calcitriol [PMID 26485663]; chlorogenic acid [PMID 20706672]; chloropicrin [PMID 26352163, 28476498]; cyclosporin A [PMID 33631201]; enniatin [PMID 32407736]; enzyme inhibitor [PMID 23301498]; ethanol [PMID 29432896]; genistein [PMID 20706672]; glycidyl methacrylate [PMID 36641056]; imatinib methanesulfonate [PMID 15764042]; irinotecan [PMID 15956246]; isobutanol [PMID 29432896]; isotretinoin [PMID 15982314]; ivermectin [PMID 32959892]; lasalocid [PMID 37788135]; lead(0); methapyrilene [PMID 30157460]; nickel atom; ozone [PMID 32699268]; paracetamol [PMID 22230336, 29067470].
KRT5 is affected by perfluorononanoic acid [PMID 32588087]; phenyl isocyanate; silicon dioxide [PMID 35288261]; sodium arsenite [PMID 12016162, 12634122, 19524636, 20056578, 24068038, 24570342 and 4 more]; sulindac sulfide [PMID 12734198]; troglitazone [PMID 32822399]; valproic acid [PMID 29154799]; volatile organic compound [PMID 32699268]; zearalenone [PMID 28965971].
KRT5 is in a complex with KRT14 [PMID 14681455, 22705788, 26181054].